Diclofenac (part 1 of 2)
Mus musculus, Comparative Toxicogenomics Database, MeSH D004008

Diclofenac results in increased expression of mRNA:
- A2m, A2ml1, Acp3, Adamdec1, Adora2a, Adora2b, Adrb2, Ahr, Aim2, Aldh18a1, Aldh1b1, Ang, Apcs, Asns, Atp11a, B3galt1, Bcl3, Brca1, C1qa, C1qb, C1qc, C2, C4b, C4bp, Camk1d, Camp, Ccl6, Ccl9, Ccr1, Ccr5, Cd14, Cd163, Cd28, Cd44, Cd55, Cd5l, Cd9, Cdca5, Cdkn1a, Cers6, Cfh, Chac1, Chil4, Chil3, Chl1, Clec4n, Cotl1, Cpb2, Cpne8, Creb3l2, Csf1r, Csf2rb, Csf2rb2, Ctsc, Ctsj, Ctss, Cxcl1, Cxcl13, Cxcl14, Cyb561, Cyba, Cybb, Cyp17a1, Cyp2b9, Cyp2c39, Cyp2c70, Cyp2j13, Cyp39a1, Cyp3a13, Cyp3a44, Cyp51, Cyp7a1, Dap, Ddit4, Derl1, Derl3, Dhcr24, Dnajb9, Dnajc10, Dnajc12, Dnajc3, Drd1, Ect2, Edem1, Egfr, Eif1a, Eif2ak3, Eme2, Eno1, Enpp2, Ero1a, F13a1, Faap24, Fabp5, Fance, Fas, Fcer1g, Fcgr3, Fen1, Fgb, Fgf3, Fgl1, Fn1, Fndc3b, Fosl2, Foxa3, Fpr2, Fyb1, Gadd45g, Gata6, Gbp3, Gfpt1, Gja1, Gja3, Gnat1, Grm7, Gstm3, Hbegf, Hck, Herc6, Hk1, Hmgb1, Hp, Hs6st2, Hsd3b5, Hspa1a, Hspa1b, Hspa8, Hspb8, Ibtk, Icam1, Id2, Id3, Ier3, Ifi47, Ifitm2, Ifitm3, Ifitm6, Ifna9, Igfbp1, Iigp1, Ikbke, Il13ra1, Il18bp, Il1r1, Il1r2, Il1rn, Il2rg, Il33, Inhbb (PMID 26934552)
- Irak4, Irgm1, Irgm2, Isyna1, Itgal, Itgb2, Itih3, Itih4, Jun, Klrb1b, Lcn2, Lcp2, Leap2, Lgals3, Lgmn, Litaf, Lpl, Lrg1, Ly6e, Ly75, Lyz2, Map3k1, Map7d1, Mapk8ip3, Mapkapk3, Marchf1, Marco, Mbl1, Mmp16, Ifi211, Mpeg1, Mt1, Mt2, Mtss1, Mvp, Myd88, Ncf1, Ncf4, Nedd4l, Nek6, Nfil3, Nfkbiz, Ngp, Nherf1, Nipal1, Nnmt, Nrg4, Nrp1, Nxpe4, Opcml, Orm1, Orm2, Orm3, P2rx7, Pax6, Pcsk9, Pdia6, Pik3r1, Pirb, Pklr, Pla2g4c, Pla2g7, Plac8, Pld1, Plscr1, Pmaip1, Pnliprp2, Pomk, Pou2f2, Pou2f3, Ppargc1a, Ppbp, Prg4, Procr, Prok2, Pros1, Prtn3, Psmd2, Pten, Ptgs1, Ptpn1, Ptpn2, Ptprc, Ptprj, Qsox1, Rab11fip3, Rbbp8, Rbm3, Reg3b, Reg3g, Ret, Rnasel, Rpap3, Rpl39l, Saa1, Saa2, Saa3, Saa4, Sarm1, Scara5, Scd1, Sele, Sell, Sema4b, Serpina10, Serpina3n, Serpine1, Serpinf2, Sfpq, Slc10a2, Slc10a6, Slc13a3, Slc16a5, Slc17a6, Slc1a4, Slc22a21, Slc22a27, Slc23a1, Slc30a5, Slc36a4, Slc37a1, Slc39a14, Slc3a1, Slc41a1, Slc41a2, Slc43a1, Slc4a1, Slc4a4, Slc6a20a, Slc7a3, Slc7a4, Slc7a8, Smad1, Smarca5, Smarcb1, Snca, Snx10, Socs3, Sqle, Srebf2, St6gal1, Steap4, Tbx3, Tcl1b3, Tff3, Tfrc, Tgm1, Tifa, Timm8a2, Timp1 (PMID 26934552)
- Tirap, Tlr13, Tlr2, Tmem176a, Tnfaip8l2, Tnfrsf1a, Trat1, Trp53inp1, Tsc22d2, Tsc22d3, Tspan4, Tspan8, Tyrobp, Ucp2, Ulk2, Ung, Usp28, Vcam1, Vsig4, Wipi1, Xbp1, Xiap, Zbp1 (PMID 26934552)
- Aen, Amh, Arrdc3, Ccdc137, Cox4i2, Dnd1, Elovl6, Fbxo33, Inka2, Lgr4, Lmnb1, Lrp8, Mfsd2a, Mgmt, Nhsl2, Nr1d1, Nt5e, Phlda3, Polr3g, Rab26os, Reep6, Rnf145, Ropn1l, Sik1, Slc19a2, Snord14e, Tlcd1, Tm7sf2, Tnfrsf10b, Zdhhc23, Znrd2 (PMID 35537566)
- Ccl2, Cxcl2, Fasl, Il1b, Rorc, Stat3, Tnf (PMID 22285467)
- Ager, Nlrp3, S100a8, S100a9 (PMID 24747151)
- Il6, Itgam, Ly6g, Mpo (PMID 27671914)
- Gdf15 (PMID 18076062)
- Hmox1 (PMID 12763371)

Diclofenac results in decreased expression of mRNA:
- Aacs, Acot2, Coq8a, Adcy9, Alas1, Aldh1l2, Aldh3a2, Aoc3, Arid5b, Ass1, Bcl6, Bdh1, Bmp6, Btg1, Cacna1b, Ca1, Ca13, Ca3, Cdc42ep5, Ces1d, Ces1e, Cgref1, Chst4, Clec2h, Col3a1, Cry1, Csf1, Cul7, Cxcl1, Cyp26a1, Cyp2c23, Cyp2c55, Cyp2c68, Cyp4a12a, Cyp4a31, Cyp4v3, Cyp8b1, Ddt, Dnaja3, Dnajc12, Dusp1, Ecm1, Edil3, Eif2ak1, Etnppl, Eya4, Fabp2, Fads1, Fgf1, Fgfr1op2, Fmod, Fnip1, Fnip2, Foxo3, Gabra5, Gadd45a, Gas1, Gsn, Gsta4, Gstm1, Gstt3, H2bc21, Hamp2, Herpud1, Hes6, Hhex, Hmgcs2, Hp, Hsd3b2, Hsd3b5, Hspb1, Icam1, Idh2, Igfbp2, Il33, Inmt, Lax1, Lbp, Lce1d, Lifr, Lipc, Lpar4, Ly6e, Marco, Mastl, Mecom, Mgll, Mme, Mup4, Nfkbiz, Nherf2, Nova1, Nrep, Opa1, Pdgfrb, Pdilt, Pdk4, Phlda1, Phyhipl, Pou2af1, Ppargc1b, Prl, Prss3, Psmd9, Ptgfr, Raet1d, Rbx1, Reln, Rora, Rps6ka5, Saa4, Serpina10, Serpine2, Serpinh1, Sgk2, Shisa6, Shprh, Slc15a2, Slc22a30, Slc25a22, Slc25a30, Slc25a33, Slc29a1, Slc2a2, Slc45a4, Slc46a2, Slco1a1, Slco1a4, Spry4, Srd5a1, Steap4, Stk31, Sucnr1, Tardbp, Tlk1, Tmem176a, Trib3, Tsc22d1, Ugt2b38, Upp2, Vcan, Vldlr, Vwce (PMID 26934552)
- Aars1, Adh7, Akna, Aldh18a1, Amotl2, Aqp9, Arhgef3, Arid5a, Arl11, Asns, Atf4, Atf5, Bcar3, Brd3os, Brdt, Cars1, Ccl3, Cd200r4, Cd244a, Cebpg, Cep162, Chac1, Cox6a2, Cth, Ctse, Cxcr4, Cyp4f39, Ddit3, Dennd2d, Dhrs3, Dner, Eef2k, Eif4ebp1, Evi5, Extl1, Fabp4, Fbxo5, Fcgr2b, Frat2, Gars1, Glrp1, Gpr176, Gpt2, Gtpbp2, Hbegf, Hmx3, Hs3st3b1, Iars1, Ifi44, Ifrd1, Il16, Il1rn, Itgax, Jdp2, Klf4, Klhl33, Lhx2, Lmo4, Mcam, Mir1a-1hg, Mkrn2, Mtbp, Mthfd2, Myc, Nars1, Nfil3, Nos2, Nox1, Nupr1, Or8d1b, Pck2, Phf10, Plau, Plekhh2, Ppp1r15a, Prdm1, Prkg2, Rasgef1b, Rbbp8, Rcan1, Rgs16, Rgs2, Rhoj, Ric8a, Rnd1, Sgk1, Slc1a4, Slc38a7, Slc46a3, Slc6a9, Slc7a1, Slc7a11, Slc7a5, Soat2, Spdl1, Syne1, Tbc1d31, Tecpr1, Tnc, Tnfsf18, Cnot12, Trim46, Tsc22d3, Vegfc, Wdr11, Zfp346, Zfp420, Zfp940 (PMID 35537566)
- Ifng, Stat1, Tbx21 (PMID 22285467)
- Fgf15 (PMID 38815664)

Diclofenac results in increased expression of protein:
- Clu, Egf, Fabp1, Klk1, Plau, Ttr (PMID 23506792)
- Apcs, Ctla4, Fn1, Lbp, Lepr (PMID 26934552)
- Cxcl1, Cxcl2 (PMID 27671914)
- Gpt, Hmgb1 (PMID 24747151)
- Il17a, Il1b (PMID 22285467)
- Cyp7a1 (PMID 38815664)
- Ddit3 (PMID 20668000)
- Hmox1 (PMID 12763371)
- Ptgs2 (PMID 15626590)
- Srxn1 (PMID 27358234)
- Tnf (PMID 35537566)

Diclofenac affects the expression of mRNA:
- Apoa4, Ccnd1, Cr2, Cyp2a4, Cyp2a5, Cyp2c40, Egr1, Gck, Hamp, Hspa1a, Immt, Irs1, Lbp, Lepr, Plk3, Ubc (PMID 26934552)

Diclofenac results in decreased activity of protein:
- Cyp1a1, Cyp1b1, Cyp2a4, Cyp2b10, Cyp2c29, CYP2C9, CYP3A4 (PMID 18420780)
- Ptgs1, Ptgs2 (PMID 12242329)
- Abcb1a (PMID 15458769)
- Cat (PMID 31332906)

Diclofenac results in increased secretion of protein:
- Ca3, Sod1 (PMID 24038040)
- Csf1r (PMID 26934552)
- Sord (PMID 12763371)

Diclofenac metabolite results in decreased activity of protein:
- Cyp2c39, Cyp3a11, Cyp3a13, Cyp51 (PMID 28960974)

Diclofenac results in increased activity of protein:
- Casp3 (PMID 12826271)
- Gpt (PMID 26934552)

Diclofenac affects the expression of protein:
- Ghr (PMID 26934552)

Diclofenac results in decreased secretion of protein:
- Hamp (PMID 24038040)

Diclofenac results in decreased expression of protein:
- Tyr (PMID 21079976)

Interactions in context:
- [Cadmium co-treated with Arsenic co-treated with Mercury co-treated with Diclofenac co-treated with flumequine] results in decreased expression of ABCB11 mRNA (PMID 38945390)
- Sodium Selenite promotes the reaction [[Cadmium co-treated with Arsenic co-treated with Mercury co-treated with Diclofenac co-treated with flumequine] results in decreased expression of ABCB11 mRNA] (PMID 38945390)
- ABCB1A gene mutant form results in decreased susceptibility to Diclofenac (PMID 28193520)
- [Ibuprofen co-treated with hydroxyibuprofen co-treated with Diclofenac co-treated with Ethinyl Estradiol] results in decreased expression of ACTL9 mRNA (PMID 37844793)
- [Ibuprofen co-treated with hydroxyibuprofen co-treated with Diclofenac co-treated with Ethinyl Estradiol] results in increased expression of ACVR1B mRNA (PMID 37844793)
- [Ibuprofen co-treated with hydroxyibuprofen co-treated with Diclofenac co-treated with Ethinyl Estradiol] results in decreased expression of AKR1B7 mRNA (PMID 37844793)
- [Cadmium co-treated with Arsenic co-treated with Mercury co-treated with Diclofenac co-treated with flumequine] results in decreased expression of ALB protein (PMID 38945390)
- [Ibuprofen co-treated with hydroxyibuprofen co-treated with Diclofenac co-treated with Ethinyl Estradiol] results in increased expression of ALOX15 mRNA (PMID 37844793)
- [Ibuprofen co-treated with hydroxyibuprofen co-treated with Diclofenac co-treated with Ethinyl Estradiol] results in decreased expression of AMH mRNA (PMID 37844793)
- [Ibuprofen co-treated with hydroxyibuprofen co-treated with Diclofenac co-treated with Ethinyl Estradiol] results in increased expression of ANXA8 mRNA (PMID 37844793)
- [Ibuprofen co-treated with hydroxyibuprofen co-treated with Diclofenac co-treated with Ethinyl Estradiol] results in increased expression of ARID4A mRNA (PMID 37844793)
- [Ibuprofen co-treated with hydroxyibuprofen co-treated with Diclofenac co-treated with Ethinyl Estradiol] results in increased expression of ARRB1 mRNA (PMID 37844793)
- [Ibuprofen co-treated with hydroxyibuprofen co-treated with Diclofenac co-treated with Ethinyl Estradiol] results in decreased expression of AURKAIP1 mRNA (PMID 37844793)
- [Ibuprofen co-treated with hydroxyibuprofen co-treated with Diclofenac co-treated with Ethinyl Estradiol] results in increased expression of BRCA2 mRNA (PMID 37844793)
- Ondansetron promotes the reaction [Diclofenac results in decreased activity of CAT protein] (PMID 31332906)
- [Cadmium co-treated with Arsenic co-treated with Mercury co-treated with Diclofenac co-treated with flumequine] results in decreased activity of CAT1 protein (PMID 38945390)
- [Cadmium co-treated with Arsenic co-treated with Mercury co-treated with Diclofenac co-treated with flumequine] results in decreased expression of CAT1 mRNA (PMID 38945390)
- [Sodium Selenite co-treated with Cadmium co-treated with Arsenic co-treated with Mercury co-treated with Diclofenac co-treated with flumequine] results in decreased activity of CAT1 protein (PMID 38945390)
- Sodium Selenite promotes the reaction [[Cadmium co-treated with Arsenic co-treated with Mercury co-treated with Diclofenac co-treated with flumequine] results in decreased expression of CAT1 mRNA] (PMID 38945390)
- [Ibuprofen co-treated with hydroxyibuprofen co-treated with Diclofenac co-treated with Ethinyl Estradiol] results in decreased expression of CFAP97D1 mRNA (PMID 37844793)
- [Ibuprofen co-treated with hydroxyibuprofen co-treated with Diclofenac co-treated with Ethinyl Estradiol] results in decreased expression of CHCHD1 mRNA (PMID 37844793)
- [Ibuprofen co-treated with hydroxyibuprofen co-treated with Diclofenac co-treated with Ethinyl Estradiol] results in decreased expression of CIB1 mRNA (PMID 37844793)
- [Ibuprofen co-treated with hydroxyibuprofen co-treated with Diclofenac co-treated with Ethinyl Estradiol] results in increased expression of CYP19A1 mRNA (PMID 37844793)
- [Ibuprofen co-treated with hydroxyibuprofen co-treated with Diclofenac co-treated with Ethinyl Estradiol] results in increased expression of CYP26B1 mRNA (PMID 37844793)
- [Cadmium co-treated with Arsenic co-treated with Mercury co-treated with Diclofenac co-treated with flumequine] results in decreased expression of CYP27A1 mRNA (PMID 38945390)
- [Sodium Selenite co-treated with Cadmium co-treated with Arsenic co-treated with Mercury co-treated with Diclofenac co-treated with flumequine] results in decreased expression of CYP27A1 mRNA (PMID 38945390)
- [Cadmium co-treated with Arsenic co-treated with Mercury co-treated with Diclofenac co-treated with flumequine] results in decreased expression of CYP7A1 mRNA (PMID 38945390)
- Sodium Selenite inhibits the reaction [[Cadmium co-treated with Arsenic co-treated with Mercury co-treated with Diclofenac co-treated with flumequine] results in decreased expression of CYP7A1 mRNA] (PMID 38945390)
- DDIT3 results in increased susceptibility to Diclofenac (PMID 20668000)
- [Ibuprofen co-treated with hydroxyibuprofen co-treated with Diclofenac co-treated with Ethinyl Estradiol] results in decreased expression of DNAAF2 mRNA (PMID 37844793)
- Diclofenac inhibits the reaction [EDN1 protein results in decreased transport of Potassium] (PMID 15083534)
- [Ibuprofen co-treated with hydroxyibuprofen co-treated with Diclofenac co-treated with Ethinyl Estradiol] results in decreased expression of EDN2 mRNA (PMID 37844793)
- [Ibuprofen co-treated with hydroxyibuprofen co-treated with Diclofenac co-treated with Ethinyl Estradiol] results in decreased expression of EFCAB1 mRNA (PMID 37844793)
- [Ibuprofen co-treated with hydroxyibuprofen co-treated with Diclofenac co-treated with Ethinyl Estradiol] results in decreased expression of EGR1 mRNA (PMID 37844793)
- [Ibuprofen co-treated with hydroxyibuprofen co-treated with Diclofenac co-treated with Ethinyl Estradiol] results in increased expression of EPC2 mRNA (PMID 37844793)
- [Ibuprofen co-treated with hydroxyibuprofen co-treated with Diclofenac co-treated with Ethinyl Estradiol] results in increased expression of ERBB4 mRNA (PMID 37844793)
- [Ibuprofen co-treated with hydroxyibuprofen co-treated with Diclofenac co-treated with Ethinyl Estradiol] results in decreased expression of FABP3 mRNA (PMID 37844793)
- [Ibuprofen co-treated with hydroxyibuprofen co-treated with Diclofenac co-treated with Ethinyl Estradiol] results in decreased expression of FAM209 mRNA (PMID 37844793)
- [Ibuprofen co-treated with hydroxyibuprofen co-treated with Diclofenac co-treated with Ethinyl Estradiol] results in decreased expression of FASTK mRNA (PMID 37844793)
- [Ibuprofen co-treated with hydroxyibuprofen co-treated with Diclofenac co-treated with Ethinyl Estradiol] results in decreased expression of FASTKD2 mRNA (PMID 37844793)
- [Ibuprofen co-treated with hydroxyibuprofen co-treated with Diclofenac co-treated with Ethinyl Estradiol] results in decreased expression of FOS mRNA (PMID 37844793)
- [Cadmium co-treated with Arsenic co-treated with Mercury co-treated with Diclofenac co-treated with flumequine] results in increased activity of G6PD2 protein (PMID 38945390)
- [Sodium Selenite co-treated with Cadmium co-treated with Arsenic co-treated with Mercury co-treated with Diclofenac co-treated with flumequine] results in increased activity of G6PD2 protein (PMID 38945390)
- [Cadmium co-treated with Arsenic co-treated with Mercury co-treated with Diclofenac co-treated with flumequine] results in decreased expression of GAPDH mRNA (PMID 38945390)
- Sodium Selenite promotes the reaction [[Cadmium co-treated with Arsenic co-treated with Mercury co-treated with Diclofenac co-treated with flumequine] results in decreased expression of GAPDH mRNA] (PMID 38945390)
- [Ibuprofen co-treated with hydroxyibuprofen co-treated with Diclofenac co-treated with Ethinyl Estradiol] results in decreased expression of GDF9 mRNA (PMID 37844793)
- [Cadmium co-treated with Arsenic co-treated with Mercury co-treated with Diclofenac co-treated with flumequine] results in increased expression of GPT protein (PMID 38945390)
- eritoran inhibits the reaction [Diclofenac results in increased expression of GPT protein] (PMID 24747151)
- Sodium Selenite inhibits the reaction [[Cadmium co-treated with Arsenic co-treated with Mercury co-treated with Diclofenac co-treated with flumequine] results in increased expression of GPT protein] (PMID 38945390)
- [Cadmium co-treated with Arsenic co-treated with Mercury co-treated with Diclofenac co-treated with flumequine] results in decreased expression of GPX1 mRNA (PMID 38945390)
- Sodium Selenite promotes the reaction [[Cadmium co-treated with Arsenic co-treated with Mercury co-treated with Diclofenac co-treated with flumequine] results in decreased expression of GPX1 mRNA] (PMID 38945390)
- [Cadmium co-treated with Arsenic co-treated with Mercury co-treated with Diclofenac co-treated with flumequine] results in increased expression of GPX3 mRNA (PMID 38945390)
- Sodium Selenite promotes the reaction [[Cadmium co-treated with Arsenic co-treated with Mercury co-treated with Diclofenac co-treated with flumequine] results in increased expression of GPX3 mRNA] (PMID 38945390)
- [Sodium Selenite co-treated with Cadmium co-treated with Arsenic co-treated with Mercury co-treated with Diclofenac co-treated with flumequine] results in decreased expression of GPX4 mRNA (PMID 38945390)
- [Ibuprofen co-treated with hydroxyibuprofen co-treated with Diclofenac co-treated with Ethinyl Estradiol] results in increased expression of GRID2 mRNA (PMID 37844793)
- [Cadmium co-treated with Arsenic co-treated with Mercury co-treated with Diclofenac co-treated with flumequine] results in increased expression of HMGCR mRNA (PMID 38945390)
- Sodium Selenite inhibits the reaction [[Cadmium co-treated with Arsenic co-treated with Mercury co-treated with Diclofenac co-treated with flumequine] results in increased expression of HMGCR mRNA] (PMID 38945390)
- Acetylcysteine inhibits the reaction [Diclofenac results in increased expression of HMOX1 protein] (PMID 12763371)
- Buthionine Sulfoximine promotes the reaction [Diclofenac results in increased expression of HMOX1 protein] (PMID 12763371)
- [Cadmium co-treated with Arsenic co-treated with Mercury co-treated with Diclofenac co-treated with flumequine] results in increased expression of HMOX1 mRNA (PMID 38945390)
- Diclofenac promotes the reaction [Buthionine Sulfoximine results in increased expression of HMOX1 protein] (PMID 12763371)
- [Sodium Selenite co-treated with Cadmium co-treated with Arsenic co-treated with Mercury co-treated with Diclofenac co-treated with flumequine] results in increased expression of HMOX1 mRNA (PMID 38945390)
- [Ibuprofen co-treated with hydroxyibuprofen co-treated with Diclofenac co-treated with Ethinyl Estradiol] results in decreased expression of HOATZ mRNA (PMID 37844793)
- [Ibuprofen co-treated with hydroxyibuprofen co-treated with Diclofenac co-treated with Ethinyl Estradiol] results in decreased expression of HSPA1A mRNA (PMID 37844793)
- [Ibuprofen co-treated with hydroxyibuprofen co-treated with Diclofenac co-treated with Ethinyl Estradiol] results in decreased expression of HSPA1B mRNA (PMID 37844793)
- [Ibuprofen co-treated with hydroxyibuprofen co-treated with Diclofenac co-treated with Ethinyl Estradiol] results in increased expression of IGF2R mRNA (PMID 37844793)
- Diclofenac inhibits the reaction [Freund's Adjuvant results in increased expression of IL1B protein] (PMID 31926916)
- [Ibuprofen co-treated with hydroxyibuprofen co-treated with Diclofenac co-treated with Ethinyl Estradiol] results in decreased expression of INSL3 mRNA (PMID 37844793)
- [Ibuprofen co-treated with hydroxyibuprofen co-treated with Diclofenac co-treated with Ethinyl Estradiol] results in decreased expression of INSL6 mRNA (PMID 37844793)
- [Ibuprofen co-treated with hydroxyibuprofen co-treated with Diclofenac co-treated with Ethinyl Estradiol] results in decreased expression of IQCF1 mRNA (PMID 37844793)
- [Ibuprofen co-treated with hydroxyibuprofen co-treated with Diclofenac co-treated with Ethinyl Estradiol] results in increased expression of JADE2 mRNA (PMID 37844793)
- [Ibuprofen co-treated with hydroxyibuprofen co-treated with Diclofenac co-treated with Ethinyl Estradiol] results in increased expression of JADE3 mRNA (PMID 37844793)
- [Ibuprofen co-treated with hydroxyibuprofen co-treated with Diclofenac co-treated with Ethinyl Estradiol] results in decreased expression of JUNB mRNA (PMID 37844793)
- [Ibuprofen co-treated with hydroxyibuprofen co-treated with Diclofenac co-treated with Ethinyl Estradiol] results in increased expression of KIT mRNA (PMID 37844793)
- [Ibuprofen co-treated with hydroxyibuprofen co-treated with Diclofenac co-treated with Ethinyl Estradiol] results in decreased expression of MALSU1 mRNA (PMID 37844793)
- [Ibuprofen co-treated with hydroxyibuprofen co-treated with Diclofenac co-treated with Ethinyl Estradiol] results in decreased expression of MEIG1 mRNA (PMID 37844793)
- Diclofenac inhibits the reaction [Freund's Adjuvant results in increased expression of MPO protein] (PMID 31926916)
- [Ibuprofen co-treated with hydroxyibuprofen co-treated with Diclofenac co-treated with Ethinyl Estradiol] results in decreased expression of MRPL15 mRNA (PMID 37844793)
- [Ibuprofen co-treated with hydroxyibuprofen co-treated with Diclofenac co-treated with Ethinyl Estradiol] results in decreased expression of MRPL20 mRNA (PMID 37844793)
- [Ibuprofen co-treated with hydroxyibuprofen co-treated with Diclofenac co-treated with Ethinyl Estradiol] results in decreased expression of MRPL32 mRNA (PMID 37844793)
- [Ibuprofen co-treated with hydroxyibuprofen co-treated with Diclofenac co-treated with Ethinyl Estradiol] results in decreased expression of MRPL36 mRNA (PMID 37844793)
- [Ibuprofen co-treated with hydroxyibuprofen co-treated with Diclofenac co-treated with Ethinyl Estradiol] results in decreased expression of MRPL52 mRNA (PMID 37844793)
- [Ibuprofen co-treated with hydroxyibuprofen co-treated with Diclofenac co-treated with Ethinyl Estradiol] results in decreased expression of MRPL54 mRNA (PMID 37844793)
- [Ibuprofen co-treated with hydroxyibuprofen co-treated with Diclofenac co-treated with Ethinyl Estradiol] results in decreased expression of MRPL57 mRNA (PMID 37844793)
- [Ibuprofen co-treated with hydroxyibuprofen co-treated with Diclofenac co-treated with Ethinyl Estradiol] results in decreased expression of MRPS11 mRNA (PMID 37844793)
- [Ibuprofen co-treated with hydroxyibuprofen co-treated with Diclofenac co-treated with Ethinyl Estradiol] results in decreased expression of MRPS14 mRNA (PMID 37844793)
- [Ibuprofen co-treated with hydroxyibuprofen co-treated with Diclofenac co-treated with Ethinyl Estradiol] results in decreased expression of MRPS16 mRNA (PMID 37844793)
- [Ibuprofen co-treated with hydroxyibuprofen co-treated with Diclofenac co-treated with Ethinyl Estradiol] results in decreased expression of MRPS18C mRNA (PMID 37844793)
- [Ibuprofen co-treated with hydroxyibuprofen co-treated with Diclofenac co-treated with Ethinyl Estradiol] results in decreased expression of MRPS22 mRNA (PMID 37844793)
- [Ibuprofen co-treated with hydroxyibuprofen co-treated with Diclofenac co-treated with Ethinyl Estradiol] results in decreased expression of MRPS33 mRNA (PMID 37844793)
- [Cadmium co-treated with Arsenic co-treated with Mercury co-treated with Diclofenac co-treated with flumequine] results in increased expression of MT1 mRNA (PMID 38945390)
- [Sodium Selenite co-treated with Cadmium co-treated with Arsenic co-treated with Mercury co-treated with Diclofenac co-treated with flumequine] results in increased expression of MT1 mRNA (PMID 38945390)
- [Cadmium co-treated with Arsenic co-treated with Mercury co-treated with Diclofenac co-treated with flumequine] results in increased expression of MT2 mRNA (PMID 38945390)
- [Sodium Selenite co-treated with Cadmium co-treated with Arsenic co-treated with Mercury co-treated with Diclofenac co-treated with flumequine] results in increased expression of MT2 mRNA (PMID 38945390)
- [Ibuprofen co-treated with hydroxyibuprofen co-treated with Diclofenac co-treated with Ethinyl Estradiol] results in increased expression of NCOA1 mRNA (PMID 37844793)
- [Ibuprofen co-treated with hydroxyibuprofen co-treated with Diclofenac co-treated with Ethinyl Estradiol] results in decreased expression of NDUFA7 mRNA (PMID 37844793)
- [Ibuprofen co-treated with hydroxyibuprofen co-treated with Diclofenac co-treated with Ethinyl Estradiol] results in increased expression of NR1D1 mRNA (PMID 37844793)
- [Ibuprofen co-treated with hydroxyibuprofen co-treated with Diclofenac co-treated with Ethinyl Estradiol] results in decreased expression of OCA2 mRNA (PMID 37844793)
- [Ibuprofen co-treated with hydroxyibuprofen co-treated with Diclofenac co-treated with Ethinyl Estradiol] results in decreased expression of OMT2A mRNA (PMID 37844793)
- [Ibuprofen co-treated with hydroxyibuprofen co-treated with Diclofenac co-treated with Ethinyl Estradiol] results in decreased expression of OOEP mRNA (PMID 37844793)
- [Ibuprofen co-treated with hydroxyibuprofen co-treated with Diclofenac co-treated with Ethinyl Estradiol] results in decreased expression of OOSP1 mRNA (PMID 37844793)
- [Ibuprofen co-treated with hydroxyibuprofen co-treated with Diclofenac co-treated with Ethinyl Estradiol] results in increased expression of OXTR mRNA (PMID 37844793)
- [Cadmium co-treated with Arsenic co-treated with Mercury co-treated with Diclofenac co-treated with flumequine] results in increased expression of PFKL mRNA (PMID 38945390)
- Sodium Selenite inhibits the reaction [[Cadmium co-treated with Arsenic co-treated with Mercury co-treated with Diclofenac co-treated with flumequine] results in increased expression of PFKL mRNA] (PMID 38945390)
- [Ibuprofen co-treated with hydroxyibuprofen co-treated with Diclofenac co-treated with Ethinyl Estradiol] results in decreased expression of PGK2 mRNA (PMID 37844793)
- [Cadmium co-treated with Arsenic co-treated with Mercury co-treated with Diclofenac co-treated with flumequine] results in decreased expression of PKLR mRNA (PMID 38945390)
- Sodium Selenite promotes the reaction [[Cadmium co-treated with Arsenic co-treated with Mercury co-treated with Diclofenac co-treated with flumequine] results in decreased expression of PKLR mRNA] (PMID 38945390)
- POR affects the susceptibility to Diclofenac (PMID 25820915)
- POR results in increased oxidation of Diclofenac (PMID 25820915)
- PPIF results in increased susceptibility to Diclofenac (PMID 20668000)
- [Ibuprofen co-treated with hydroxyibuprofen co-treated with Diclofenac co-treated with Ethinyl Estradiol] results in decreased expression of PRM1 mRNA (PMID 37844793)
